Calcium Oxalate
Canis lupus familiaris, Comparative Toxicogenomics Database, MeSH D002129

Calcium Oxalate results in increased activity of protein:
- CASP3, CASP9 (PMID 25446497)

Calcium Oxalate results in decreased expression of protein:
- TJP1 (PMID 34147488)

Interactions in context:
- Diosgenin inhibits the reaction [Calcium Oxalate results in increased activity of CASP3 protein] (PMID 25446497)
- Diosgenin inhibits the reaction [Calcium Oxalate results in increased activity of CASP9 protein] (PMID 25446497)
- Docetaxel inhibits the reaction [Calcium Oxalate results in decreased expression of TJP1 protein] (PMID 36349591)
- Phalloidine inhibits the reaction [Calcium Oxalate results in decreased expression of TJP1 protein] (PMID 34147488)

Effects on cell and tissue processes:
- Calcium Oxalate results in increased lipid oxidation, in Madin Darby Canine Kidney Cells (PMID 25446497)
- Diosgenin inhibits the reaction [Calcium Oxalate results in increased lipid oxidation], in Madin Darby Canine Kidney Cells (PMID 25446497)
- Calcium Oxalate results in increased positive regulation of apoptotic DNA fragmentation, in Madin Darby Canine Kidney Cells (PMID 25446497)
- Diosgenin inhibits the reaction [Calcium Oxalate results in increased positive regulation of apoptotic DNA fragmentation], in Madin Darby Canine Kidney Cells (PMID 25446497)
- Calcium Oxalate affects tight junction organization, in Kidney (PMID 36349591)
- Docetaxel inhibits the reaction [Calcium Oxalate affects tight junction organization], in Kidney (PMID 36349591)
